The Sigma-Conotoxin (Sigma-Conotoxin) Family (TC 8.B.34)
========================================================

Transporter Classification Database family. Class 8: Accessory Factors Involved in Transport; subclass 8.B: Ribosomally synthesized protein/peptide toxins/agonists that target channels and carriers. Superfamily: Conotoxin Superfamily. 6 transport systems.

8.B.34.1.1  Sigma-conotoxin of 88 aas and 1 TMS. Sigma-conotoxins bind and inhibit serotonin-gated ion channels. This peptide selectively and reversibly inhibits 5-hydroxytryptamine 3 receptor (HTR3A) through competitive antagonism (IC50=53-86.8 nM) (England et al. 1998).
Example: σ-Conotoxin of Conus geographus (Geography cone) (Nubecula geographus)
Protein: P58924 - Sigma-conotoxin GVIIIA - Conus geographus (Geography cone) (Nubecula geographus) - 1 TMS - Secreted

8.B.34.1.2  Conotoxin Di8.1 of 77 aas and 1 N-terminal TMS.
Example: Conotoxin Di8.1 of Conus distans (Distant cone)
Protein: M9PN16 - Conotoxin Di8.1 - Conus distans (Distant cone) - 1 TMS

8.B.34.1.3  Conotoxin of 84 aas and 1 N-terminal TMS
Example: Conotoxin of Conus betulinus (Beech cone)
Protein: AMP44695.1 - conotoxin - Conus betulinus - 1 TMS

8.B.34.1.4  Conotoxin Im030 of 85 aas and 1 N-terminal TMS.
Example: Conotoxin Im030 of Conus imperialis (Imperial cone)
Protein: AME17688.1 - conopeptide im030 - Conus imperialis

8.B.34.1.5  Uncharacterized protein of 124 aas and 1 N-terminal TMS.
Example: UP of Fragilariopsis cylindrus
Protein: OEU12022.1 - hypothetical protein FRACYDRAFT_245148 - Fragilariopsis cylindrus CCMP1102

8.B.34.1.6  Uncharacterized protein of 99 aas and 1 N-terminal TMS.
Example: UP of Oryzias javanicus
Protein: RVE59394.1 - hypothetical protein OJAV_G00188100 - Oryzias javanicus